Organism: Homo sapiens
Source: Phosphatome, subfamily

Members (6):
- DUSP13A, DUSP13B, DUSP26, DUSP29, DUSP3, STYXL2

Category: DSP3